The MscS/DUF475 (DUF475) Family (TC 9.B.179)

Transporter Classification Database family. Class 9: Incompletely Characterized Transport Systems; subclass 9.B: Putative transport proteins. Superfamily: Tetraspan Junctional Complex Protein or MARVEL (4JC) Superfamily.

The DUF475 family consists of proteins primarily from Actinobacteria but possibly also Firmicutes. They have 4 N-terminal TMSs that may be related to MARVEL domain containing proteins (TC# 1.A.64) and pantophysins (TC# 9.B.130). The hydrophilic C-terminal domain is G/Q/P-rich and redundant. The 34 kDa antigenic protein homolog, Rv0954, is a protein of 303 aas and 4 TMSs near the N-terminus of the protein. This is one of several dominant glycoproteins that play roles in M. tuberculosis survival, and immunogenicity. They are glycoproteins involved in antigenicity and transport. They may play a role in athogen-host interactions and drug efflux pumps, which are considered as a feasible drug targets or TB new vaccine candidates (Yari et al. 2023).